A KEGG ortholog group

[Functional classification]
* KEGG Orthology (KO) > Not Included in Pathway or Brite > Unclassified: metabolism > Enzymes with EC numbers
* Enzymes > 4. Lyases > 4.2  Carbon-oxygen lyases > 4.2.3  Acting on phosphates > 4.2.3.136  this ortholog

This ortholog is alpha-isocomene synthase.
KEGG ortholog K21983
Symbol: TPS2
EC: 4.2.3.136

[References]
* Irmisch S et al. The organ-specific expression of terpene synthase genes contributes to the terpene hydrocarbon composition of chamomile essential oils. BMC Plant Biol 12:84 (2012) PMID:22682202
